RHEA:61700: glycyl-5'-AMP + holo-[peptidyl-carrier protein] = glycyl-[peptidyl-carrier protein] + AMP + H(+)

Left side:
- glycyl-5'-AMP [glycyl-AMP zwitterion]: CHEBI:42626; formula C12H17N6O8P, charge 0; SMILES Nc1ncnc2c1ncn2[C@@H]1O[C@H](COP(=O)([O-])OC(=O)C[NH3+])[C@@H](O)[C@H]1O
- holo-[peptidyl-carrier protein]: GENERIC:11480; reactive part O-(pantetheine-4'-phosphoryl)-L-serine residue (CHEBI:64479)
Right side:
- glycyl-[peptidyl-carrier protein]: GENERIC:15909; reactive part O-(S-glycylpantetheine-4'-phosphoryl)-L-serine residue (CHEBI:144951)
- AMP [adenosine 5'-monophosphate(2−)]: CHEBI:456215; formula C10H12N5O7P, charge -2; SMILES Nc1ncnc2c1ncn2[C@@H]1O[C@H](COP(=O)([O-])[O-])[C@@H](O)[C@H]1O
- H(+) [hydron]: CHEBI:15378; formula H, charge 1; SMILES [H+]
Reaction SMILES (left to right): NC1=NC=NC2=C1N=CN2[C@@H]1O[C@H](COP(=O)([O-])OC(=O)C[NH3+])[C@@H](O)[C@H]1O.*N[C@@H](COP(=O)([O-])OCC(C)(C)[C@@H](O)C(=O)NCCC(=O)NCCS)C(*)=O>>*N[C@@H](COP(=O)([O-])OCC(C)(C)[C@@H](O)C(=O)NCCC(=O)NCCSC(=O)C[NH3+])C(*)=O.NC1=NC=NC2=C1N=CN2[C@@H]1O[C@H](COP(=O)([O-])[O-])[C@@H](O)[C@H]1O.[H+]
Status: approved, chemically balanced.
Cross-references: MetaCyc RXN-19456; MetaCyc RXN-19458; MetaCyc RXN-21117; KEGG R12722
Comment: RHEA:61700 part of RHEA:61696

Literature: PMID:11112781, PMID:17981978
